Type: synthetic organic

Targets:
- MER proto-oncogene, tyrosine kinase [MERTK] (inhibitor, inhibition; pKi 7.7; human; PMID 36056187)
- MER proto-oncogene, tyrosine kinase [MERTK] (inhibitor, inhibition; pIC50 6.9; human; PMID 36056187)

Ligand: metatinib